MNXR207024: reaction in the MetaNetX namespace

Reaction: L-histidine + L-methionine + L-tryptophan = Tryptophanyl-Histidyl-Methionine + 2 H2O
Mass and charge balanced.
Compounds:
- L-histidine (MNXM1107769; chebi:57595), C6H9N3O2, charge 0, SMILES [NH3+][C@@H](CC1=CNC=N1)C(=O)[O-]
- L-methionine (MNXM738804; chebi:57844), C5H11NO2S, charge 0, SMILES CSCC[C@H]([NH3+])C(=O)[O-]
- L-tryptophan (MNXM741553; chebi:57912), C11H12N2O2, charge 0, SMILES [NH3+][C@@H](CC1=CNC2=C1C=CC=C2)C(=O)[O-]
- Tryptophanyl-Histidyl-Methionine (MNXM1560782; vmhM:trphismet), C22H28N6O4S, charge 0, SMILES CSCCC(N=C(O)C(CC1=CN=CN1)N=C(O)C(N)CC1=CNC2=CC=CC=C12)C(=O)O
- H2O (WATER; mnx:WATER), H2O, charge 0, SMILES [H]O[H]

The same reaction in each source database:
- VMH TRPHISMETr: 2 Water + Tryptophanyl-Histidyl-Methionine => L-methionine + L-histidine + L-tryptophan
